iAM_Pc455: Fatty acid biosynthesis
Organism: Plasmodium cynomolgi strain B
31 reactions and 8 genes.
The model file names no subsystems; reactions are grouped by the subsystem or pathway that their identifiers have in BiGG, VMH, KEGG or MetaCyc, so a group may be only a fragment of its pathway.

- Acetyl-CoA + ATP + Bicarbonate -> ADP + H+ + Malonyl CoA + Phosphate in the chloroplast. Acetyl-CoA-carboxylase (EC 6.4.1.2), encoded by (PCYB_062100 or PCYB_124540) and PCYB_062100.
- Acyl carrier protein + Malonyl CoA <-> CoA + Malonyl-[acyl-carrier protein] in the chloroplast. Malonyl-CoA:[acyl-carrier-protein] S-malonyltransferase (EC 2.3.1.85, 2.3.1.86, 2.3.1.0, 2.3.1.39, 2.3.1.-), encoded by PCYB_142150.
- Acetyl-ACP + H+ + Malonyl-[acyl-carrier protein] -> Acyl carrier protein + Acetoacetyl-ACP + CO2 in the chloroplast. 3-oxoacyl-[acyl-carrier-protein] synthase (n-C4 0), encoded by PCYB_113170 or PCYB_041870.
- Acyl carrier protein + Acetyl-CoA <-> Acetyl-ACP + CoA in the chloroplast. Beta-ketoacyl-acyl-carrier-protein synthase III (EC 2.3.1.180, 2.3.1.85, 2.3.1.86, 2.3.1.179, 2.3.1.-, 2.3.1.38, 2.3.1.41), encoded by PCYB_041870.
- H+ + Malonyl-[acyl-carrier protein] + Octanoyl-ACP (n-C8:0ACP) -> 3-Oxodecanoyl-[acyl-carrier protein] + Acyl carrier protein + CO2 in the chloroplast. 3-oxoacyl-[acyl-carrier-protein] synthase (n-C10:0) (EC 2.3.1.86), encoded by PCYB_113170.
- 3-Oxodecanoyl-[acyl-carrier protein] + H+ + NADPH <-> (R)-3-Hydroxydecanoyl-[acyl-carrier protein] + NADP+ in the chloroplast. 3-oxoacyl-[acyl-carrier-protein] reductase (n-C10:0) (EC 2.3.1.86, 2.3.1.-, 2.3.1.85, 1.1.1.100), encoded by PCYB_073050.
- (R)-3-Hydroxydecanoyl-[acyl-carrier protein] -> H2O + Trans-Dec-2-enoyl-[acyl-carrier protein] in the chloroplast. 3-hydroxyacyl-[acyl-carrier-protein] dehydratase (n-C10:0) (EC 2.3.1.85, 4.2.1.58, 4.2.1.60, 2.3.1.86, 4.2.1.61, 4.2.1.59, 2.3.1.-), encoded by PCYB_123980.
- H+ + NADH + Trans-Dec-2-enoyl-[acyl-carrier protein] -> Decanoyl-ACP (n-C10:0ACP) + NAD+ in the chloroplast. Enoyl-[acyl-carrier-protein] reductase (NADH) (n-C10:0) (EC 2.3.1.-), encoded by PCYB_114200.
- Decanoyl-ACP (n-C10:0ACP) + H+ + Malonyl-[acyl-carrier protein] -> 3-Oxododecanoyl-[acyl-carrier protein] + Acyl carrier protein + CO2 in the chloroplast. 3-oxoacyl-[acyl-carrier-protein] synthase (n-C12:0) (EC 2.3.1.86), encoded by PCYB_113170.
- 3-Oxododecanoyl-[acyl-carrier protein] + H+ + NADPH <-> (R)-3-Hydroxydodecanoyl-[acyl-carrier protein] + NADP+ in the chloroplast. 3-oxoacyl-[acyl-carrier-protein] reductase (n-C12:0) (EC 2.3.1.86, 2.3.1.-, 2.3.1.85, 1.1.1.100), encoded by PCYB_073050.
- (R)-3-Hydroxydodecanoyl-[acyl-carrier protein] -> H2O + Trans-Dodec-2-enoyl-[acyl-carrier protein] in the chloroplast. 3-hydroxyacyl-[acyl-carrier-protein] dehydratase (n-C12:0) (EC 2.3.1.85, 4.2.1.58, 4.2.1.60, 2.3.1.86, 4.2.1.61, 4.2.1.59, 2.3.1.-), encoded by PCYB_123980.
- H+ + NADH + Trans-Dodec-2-enoyl-[acyl-carrier protein] -> Dodecanoyl-ACP (n-C12:0ACP) + NAD+ in the chloroplast. Enoyl-[acyl-carrier-protein] reductase (NADH) (n-C12:0) (EC 2.3.1.-), encoded by PCYB_114200.
- Dodecanoyl-ACP (n-C12:0ACP) + H+ + Malonyl-[acyl-carrier protein] -> 3-Oxotetradecanoyl-[acyl-carrier protein] + Acyl carrier protein + CO2 in the chloroplast. 3-oxoacyl-[acyl-carrier-protein] synthase (n-C14:0) (EC 2.3.1.86), encoded by PCYB_113170.
- 3-Oxotetradecanoyl-[acyl-carrier protein] + H+ + NADPH <-> (R)-3-Hydroxytetradecanoyl-[acyl-carrier protein] + NADP+ in the chloroplast. 3-oxoacyl-[acyl-carrier-protein] reductase (n-C14:0) (EC 2.3.1.86, 2.3.1.-, 2.3.1.85, 1.1.1.100), encoded by PCYB_073050.
- (R)-3-Hydroxytetradecanoyl-[acyl-carrier protein] -> H2O + Trans-Tetradec-2-enoyl-[acyl-carrier protein] in the chloroplast. 3-hydroxyacyl-[acyl-carrier-protein] dehydratase (n-C14:0) (EC 2.3.1.85, 2.3.1.86, 4.2.1.61, 4.2.1.59, 2.3.1.-), encoded by PCYB_123980.
- H+ + NADH + Trans-Tetradec-2-enoyl-[acyl-carrier protein] -> Myristoyl-ACP (n-C14:0ACP) + NAD+ in the chloroplast. Enoyl-[acyl-carrier-protein] reductase (NADH) (n-C14:0) (EC 2.3.1.-), encoded by PCYB_114200.
- H2O + Myristoyl-ACP (n-C14:0ACP) -> Acyl carrier protein + H+ + Tetradecanoate (n-C14:0) in the chloroplast. Fatty-acyl-ACP hydrolase (n-C14:0) (EC 3.1.2.14), no gene assigned.
- H+ + Malonyl-[acyl-carrier protein] + Myristoyl-ACP (n-C14:0ACP) -> 3-Oxohexadecanoyl-[acyl-carrier protein] + Acyl carrier protein + CO2 in the chloroplast. 3-oxoacyl-[acyl-carrier-protein] synthase (n-C16:0) (EC 2.3.1.86), encoded by PCYB_113170.
- 3-Oxohexadecanoyl-[acyl-carrier protein] + H+ + NADPH <-> R-3-hydroxypalmitoyl-[acyl-carrier protein] + NADP+ in the chloroplast. 3-oxoacyl-[acyl-carrier-protein] reductase (n-C16:0) (EC 2.3.1.86, 2.3.1.-, 2.3.1.85, 1.1.1.100), encoded by PCYB_073050.
- R-3-hydroxypalmitoyl-[acyl-carrier protein] -> H2O + Trans-Hexadec-2-enoyl-[acyl-carrier protein] in the chloroplast. 3-hydroxyacyl-[acyl-carrier-protein] dehydratase (n-C16:0) (EC 2.3.1.85, 2.3.1.86, 4.2.1.61, 4.2.1.59, 2.3.1.-), encoded by PCYB_123980.
- H+ + NADH + Trans-Hexadec-2-enoyl-[acyl-carrier protein] -> NAD+ + Palmitoyl-ACP (n-C16:0ACP) in the chloroplast. Enoyl-[acyl-carrier-protein] reductase (NADH) (n-C16:0) (EC 1.3.1.9), encoded by PCYB_114200.
- H2O + Palmitoyl-ACP (n-C16:0ACP) -> Acyl carrier protein + H+ + Hexadecanoate (n-C16:0) in the chloroplast. Fatty-acyl-ACP hydrolase (n-C16:0) (EC 3.1.2.14), no gene assigned.
- Butyryl-ACP (n-C4:0ACP) + H+ + Malonyl-[acyl-carrier protein] -> 3-Oxohexanoyl-[acyl-carrier protein] + Acyl carrier protein + CO2 in the chloroplast. 3-oxoacyl-[acyl-carrier-protein] synthase (n-C6:0) (EC 2.3.1.86), encoded by PCYB_113170.
- 3-Oxohexanoyl-[acyl-carrier protein] + H+ + NADPH <-> (R)-3-Hydroxyhexanoyl-[acyl-carrier protein] + NADP+ in the chloroplast. 3-oxoacyl-[acyl-carrier-protein] reductase (n-C6:0) (EC 2.3.1.86, 2.3.1.-, 2.3.1.85, 1.1.1.100), encoded by PCYB_073050.
- (R)-3-Hydroxyhexanoyl-[acyl-carrier protein] -> H2O + Trans-Hex-2-enoyl-[acyl-carrier protein] in the chloroplast. 3-hydroxyacyl-[acyl-carrier-protein] dehydratase (n-C6:0) (EC 2.3.1.85, 4.2.1.58, 2.3.1.86, 4.2.1.59, 2.3.1.-), encoded by PCYB_123980.
- H+ + NADH + Trans-Hex-2-enoyl-[acyl-carrier protein] -> Hexanoyl-ACP (n-C6:0ACP) + NAD+ in the chloroplast. Enoyl-[acyl-carrier-protein] reductase (NADH) (n-C6:0) (EC 2.3.1.-), encoded by PCYB_114200.
- H+ + Hexanoyl-ACP (n-C6:0ACP) + Malonyl-[acyl-carrier protein] -> 3-Oxooctanoyl-[acyl-carrier protein] + Acyl carrier protein + CO2 in the chloroplast. 3-oxoacyl-[acyl-carrier-protein] synthase (n-C8:0) (EC 2.3.1.86), encoded by PCYB_113170.
- 3-Oxooctanoyl-[acyl-carrier protein] + H+ + NADPH <-> (R)-3-Hydroxyoctanoyl-[acyl-carrier protein] + NADP+ in the chloroplast. 3-oxoacyl-[acyl-carrier-protein] reductase (n-C8:0) (EC 2.3.1.86, 2.3.1.-, 2.3.1.85, 1.1.1.100), encoded by PCYB_073050.
- (R)-3-Hydroxyoctanoyl-[acyl-carrier protein] -> H2O + Trans-Oct-2-enoyl-[acyl-carrier protein] in the chloroplast. 3-hydroxyacyl-[acyl-carrier-protein] dehydratase (n-C8:0) (EC 2.3.1.85, 4.2.1.58, 2.3.1.86, 4.2.1.61, 4.2.1.59, 2.3.1.-), encoded by PCYB_123980.
- H+ + NADH + Trans-Oct-2-enoyl-[acyl-carrier protein] -> NAD+ + Octanoyl-ACP (n-C8:0ACP) in the chloroplast. Enoyl-[acyl-carrier-protein] reductase (NADH) (n-C8:0) (EC 2.3.1.-), encoded by PCYB_114200.
- But-2-enoyl-[acyl-carrier protein] + H+ + NADH -> Butyryl-ACP (n-C4:0ACP) + NAD+ in the chloroplast. Enoyl-[acyl-carrier-protein] reductase (NADH) (n-C4:0) (EC 2.3.1.-), encoded by PCYB_114200.